Reaction: AG-3-nitrotyrosine (MNXM162303) + 2-Aminobenzoyl-AButylglycineK (MNXM165677) = 2-Aminobenzoyl-AButylglycineKAG-3-nitrotyrosine (MNXM165678) + H2O (WATER)
Not balanced or not checked.
Compounds:
- AG-3-nitrotyrosine (MNXM162303; sabiorkM:26027)
- 2-Aminobenzoyl-AButylglycineK (MNXM165677; sabiorkM:26083)
- 2-Aminobenzoyl-AButylglycineKAG-3-nitrotyrosine (MNXM165678; sabiorkM:26084)
- H2O (WATER; mnx:WATER), H2O, charge 0, SMILES [H]O[H]

The same reaction in each source database:
- SABIO-RK: H2O + 2-Aminobenzoyl-AButylglycineKAG-3-nitrotyrosine = AG-3-nitrotyrosine + 2-Aminobenzoyl-AButylglycineK

Names: streptopain
EC numbers: 3.4.22.10 (streptopain)
Source identifiers: SABIO-RK 10921
MetaNetX MNXR130158
